A KEGG ortholog group

Reactions catalysed
  ADP-ribose + H2O <=> AMP + D-Ribose 5-phosphate (R01054)
  Dimethylallyl diphosphate + H2O <=> Dimethylallyl phosphate + Orthophosphate (R12896)

Pathways
  Purine metabolism (map00230)
  Riboflavin metabolism (map00740)
  Metabolic pathways (map01100)

Functional classification
  Enzymes > 3. Hydrolases > 3.6  Acting on acid anhydrides > 3.6.1  In phosphorus-containing anhydrides > 3.6.1.13  this ortholog

The ortholog described above: ADP-ribose diphosphatase
KEGG ortholog K01515
Symbol: nudF
EC: 3.6.1.13, 3.6.1.-

Genes in model organisms
  Saccharomyces cerevisiae (budding yeast): YSA1
  Escherichia coli K-12 MG1655: nudF
  Bacillus subtilis subsp. subtilis 168: nudF
  Schizosaccharomyces pombe (fission yeast): ysa1
  Pseudomonas aeruginosa PAO1: aspP
  Synechocystis sp. PCC 6803: sll1054

Cross-references
  COG: COG0494
  GO: 0047631

References
  Moreno-Bruna B et al. Adenosine diphosphate sugar pyrophosphatase prevents glycogen biosynthesis in Escherichia coli. Proc Natl Acad Sci U S A 98:8128-32 (2001) doi:10.1073/pnas.131214098
  Wang PH et al. Biosynthesis and Activity of Prenylated FMN Cofactors. Cell Chem Biol 25:560-570.e6 (2018) doi:10.1016/j.chembiol.2018.02.007
